Caption: 1. A2a and A2b adenosine receptors activate the adenylate cyclase enzyme by Gαs subunit. A1 and A3 receptors inhibit this enzyme by Gαs subunit. All four of the mentioned receptors activate PI3K signaling. All four activate PLC signaling except for A2a receptor []. Activation of the A1 adenosine receptor results in upregulation of Dvl and p-GSK-3β, which finally leads to increased canonical wnt signaling and osteogenesis. Activation of adenylate cyclase by adenosine receptors results in engagement of the cAMP-PKA pathway and Runx2 gene expression []. This pathway also contributes to suppression of NF-KB, which is an osteoclastogenic factor []. 2. LKB1, as an AMPK kinase, activates AMPK. Activation of AMPK results in Runx2 gene expression through AMPK/FOXO3a/Runx2 pathway. Also, AMPK activation can stimulate Akt-mTORC1-p70S6K pathway []. This is known as the pathway through which mTORC1 signaling exhibits osteogenic differentiation []. 3. NPY signaling influences osteogenesis by 3 pathways. First, NPY signaling upregulates Runx2 and thus directly mediates osteogenesis. Second, this signaling initiates crosstalks with Wnt-β-catenin signaling pathway. NPY signaling results in upregulation of β-catenin and GSK-3β levels and enhances canonical Wnt signaling. Finally, by rising OPG levels, NPY signaling blocks osteoclastogenesis by negatively regulating OPG/RANKL/RANK pathway
Paper: Recent advances on small molecules in osteogenic differentiation of stem cells and the underlying signaling pathways. Armin Ahmadi, et al. Stem Cell Res Ther. 2022;13:518. PMC9652959, F3
Pathway figure: Recent advances on small molecules in osteogenic differentiation of stem cells and the underlying signaling pathways
